A KEGG ortholog group

## Pathways
  MAPK signaling pathway - plant (map04016)

Name of this ortholog: NB-LRR protein SUMM2
KEGG ortholog K20599
Symbol: SUMM2

## Genes in model organisms
  Arabidopsis thaliana (thale cress): SUMM2

## References
  Zhang Z et al. Disruption of PAMP-induced MAP kinase cascade by a Pseudomonas syringae effector activates plant immunity mediated by the NB-LRR protein SUMM2. Cell Host Microbe 11:253-63 (2012) doi:10.1016/j.chom.2012.01.015
  Kong Q et al. The MEKK1-MKK1/MKK2-MPK4 kinase cascade negatively regulates immunity mediated by a mitogen-activated protein kinase kinase kinase in Arabidopsis. Plant Cell 24:2225-36 (2012) doi:10.1105/tpc.112.097253
